Reaction: Crotonobetaine (MNXM730037) [side 1] = Crotonobetaine (MNXM730037) [side 2]
Mass and charge balanced. Transport between compartments.

The same reaction in each source database:
- BiGG: Crotonobetaine [model boundary] = Crotonobetaine [extracellular]

Names: Crotonobetaine exchange

Source identifiers: BiGG EX_ctbt_e
MetaNetX MNXR142945
